Organism: Escherichia coli K-12 MG1655
General function: transcription, DNA-templated
Specific function: Nitric oxide-sensitive repressor of genes involved in protecting the cell against nitrosative stress, such as ytfE, hmpA and ygbA. May require iron for activity. Does not regulates its own transcription.

## Gene Ontology
Function: 2 iron, 2 sulfur cluster binding; DNA binding; double-stranded DNA binding; iron ion binding; iron-sulfur cluster binding; negative regulation of transcription, DNA-templated; protein-DNA complex; regulation of transcription, DNA-templated; sequence-specific DNA binding transcription factor activity; transcription, DNA-templated

Protein: HTH-type transcriptional repressor NsrR (nsrR, b4178, UniProt P0AF63)